Betaine biosynthesis via choline pathway in Brucella suis biovar 1 (strain 1330)

Class: Amine and polyamine biosynthesis

Regulator: HTH-type transcriptional regulator BetI, gene betI (BR0554), UniProt Q8G1Z7
  Function: Repressor involved in the biosynthesis of the osmoprotectant glycine betaine. It represses transcription of the choline transporter BetT and the genes of BetAB involved in the synthesis of glycine betaine (By similarity).

Sub-pathway: betaine aldehyde from choline (cytochrome c reductase route)
Step 1 of 1: Oxygen-dependent choline dehydrogenase, gene betA (BR0553), UniProt Q8G1Z8, EC 1.1.99.1, 1.2.1.8
  choline + A = betaine aldehyde + AH2 [RHEA:17433]
  betaine aldehyde + NAD(+) + H2O = glycine betaine + NADH + 2 H(+) [RHEA:15305]
  Cofactors: FAD
  Evidence for the pathway: by sequence model

Sub-pathway: betaine from betaine aldehyde
Step 1 of 1: Betaine aldehyde dehydrogenase, gene betB (BR0552), UniProt Q8G1Z9, EC 1.2.1.8
  betaine aldehyde + NAD(+) + H2O => glycine betaine + NADH + 2 H(+) [RHEA:15305]
  Cofactors: K(+)
  Evidence for the pathway: by sequence model
